Folate Decorated Dual Drug Loaded Nanoparticle: Role of Curcumin in Enhancing Therapeutic Potential of Nutlin-3a by Reversing Multidrug Resistance
Folate Decorated Dual Drug Loaded Nanoparticle: Role of Curcumin in Enhancing Therapeutic Potential of Nutlin-3a by Reversing Multidrug Resistance. Manasi Das, et al. PLoS One. 2012;7(3):e32920. PMC3310050, Figure 12

Folate conjugated NPs loaded with nutlin-3a (o) and curcumin (•) synergistically activates major apototic proteins or down regulates major antiapoptotic proteins involved in apoptosis pathway.

Candidate Homo sapiens genes, from OCR of the figure and alias matching: BCL2, MDM2, BAX, BID
